L-kynurenine degradation in Deinococcus radiodurans (strain ATCC 13939 / DSM 20539 / JCM 16871 / CCUG 27074 / LMG 4051 / NBRC 15346 / NCIMB 9279 / VKM B-1422 / R1)

Class: Amino-acid degradation

Sub-pathway: L-alanine and anthranilate from L-kynurenine
Step 1 of 1: Kynureninase, gene kynU (DR_A0338), UniProt Q9RYH5, EC 3.7.1.3
  L-kynurenine + H2O = anthranilate + L-alanine + H(+) [RHEA:16813]
  3-hydroxy-L-kynurenine + H2O = 3-hydroxyanthranilate + L-alanine + H(+) [RHEA:25143]
  Cofactors: pyridoxal 5'-phosphate
  Function: Catalyzes the cleavage of L-kynurenine (L-Kyn) and L-3-hydroxykynurenine (L-3OHKyn) into anthranilic acid (AA) and 3-hydroxyanthranilic acid (3-OHAA), respectively.
  Evidence for the pathway: by sequence model
